Heme O biosynthesis in Xanthomonas oryzae pv. oryzae (strain KACC10331 / KXO85)

Class: Porphyrin-containing compound metabolism

Sub-pathway: heme O from protoheme
Step 1 of 1: Protoheme IX farnesyltransferase, gene cyoE (XOO4132), UniProt Q5GV87, EC 2.5.1.141
  heme b + (2E,6E)-farnesyl diphosphate + H2O = Fe(II)-heme o + diphosphate [RHEA:28070]
  Location: Cell inner membrane; Multi-pass membrane protein
  Function: Converts heme B (protoheme IX) to heme O by substitution of the vinyl group on carbon 2 of heme B porphyrin ring with a hydroxyethyl farnesyl side group.
  Evidence for the pathway: by sequence model
